MNXR168801: reaction in the MetaNetX namespace

Reaction: NADH (MNXM10) + (2E)-tetracosenoyl-CoA (MNXM165192) + H(+) (MNXM1) = tetracosanoyl-CoA (MNXM1104012) + NAD(+) (MNXM8)
Mass and charge balanced.
Compounds:
- NADH (MNXM10; chebi:57945), C21H27N7O14P2, charge -2, SMILES NC(=O)C1=CN([C@@H]2O[C@H](COP(=O)([O-])OP(=O)([O-])OC[C@H]3O[C@@H](N4C=NC5=C4N=CN=C5N)[C@H](O)[C@@H]3O)[C@@H](O)[C@H]2O)C=CC1
- (2E)-tetracosenoyl-CoA (MNXM165192; chebi:74693), C45H76N7O17P3S, charge -4, SMILES CCCCCCCCCCCCCCCCCCCCC/C=C/C(=O)SCCNC(=O)CCNC(=O)[C@H](O)C(C)(C)COP(=O)([O-])OP(=O)([O-])OC[C@H]1O[C@@H](N2C=NC3=C2N=CN=C3N)[C@H](O)[C@@H]1OP(=O)([O-])[O-]
- H(+) (MNXM1; mnx:PROTON), H, charge 1, SMILES [H+]
- tetracosanoyl-CoA (MNXM1104012; chebi:65052), C45H78N7O17P3S, charge -4, SMILES CCCCCCCCCCCCCCCCCCCCCCCC(=O)SCCNC(=O)CCNC(=O)[C@H](O)C(C)(C)COP(=O)([O-])OP(=O)([O-])OC[C@H]1O[C@@H](N2C=NC3=C2N=CN=C3N)[C@H](O)[C@@H]1OP(=O)([O-])[O-]
- NAD(+) (MNXM8; chebi:57540), C21H26N7O14P2, charge -1, SMILES NC(=O)C1=CC=C[N+]([C@@H]2O[C@H](COP(=O)([O-])OP(=O)([O-])OC[C@H]3O[C@@H](N4C=NC5=C4N=CN=C5N)[C@H](O)[C@@H]3O)[C@@H](O)[C@H]2O)=C1

The same reaction in each source database:
- Rhea 46080: (2E)-tetracosenoyl-CoA + NADH + H(+) = tetracosanoyl-CoA + NAD(+)
